MNXR169995: reaction in the MetaNetX namespace

Reaction: reduced [NADPH--hemoprotein reductase] + O2 + N-(5Z,8Z,11Z,14Z-eicosatetraenoyl)-ethanolamine = oxidized [NADPH--hemoprotein reductase] + N-(5,6-epoxy-8Z,11Z,14Z-eicosatrienoyl)-ethanolamine + H2O
Not balanced or not checked.
Compounds:
- reduced [NADPH--hemoprotein reductase] (MNXM1090405; rheaG:11964)
- O2 (MNXM735438; chebi:15379), O2, charge 0, SMILES O=O
- N-(5Z,8Z,11Z,14Z-eicosatetraenoyl)-ethanolamine (MNXM737355; chebi:2700), C22H37NO2, charge 0, SMILES CCCCC/C=C\C/C=C\C/C=C\C/C=C\CCCC(=O)NCCO
- oxidized [NADPH--hemoprotein reductase] (MNXM1090406; rheaG:11965)
- N-(5,6-epoxy-8Z,11Z,14Z-eicosatrienoyl)-ethanolamine (MNXM37847; chebi:136988), C22H37NO3, charge 0, SMILES CCCCC/C=C\C/C=C\C/C=C\CC1OC1CCCC(=O)NCCO
- H2O (WATER; mnx:WATER), H2O, charge 0, SMILES [H]O[H]

The same reaction in each source database:
- Rhea 53156: N-(5Z,8Z,11Z,14Z-eicosatetraenoyl)-ethanolamine + reduced [NADPH--hemoprotein reductase] + O2 = N-(5,6-epoxy-8Z,11Z,14Z-eicosatrienoyl)-ethanolamine + oxidized [NADPH--hemoprotein reductase] + H2O + H(+)
